GRM6
Type: protein
Organism: Homo sapiens
Identifier: O15303
Protein name: Metabotropic glutamate receptor 6

Targets:
GRM6 up-regulates Excitatory_synaptic_transmission (phenotype) (indirect). PMID 24564659
GRM6 up-regulates the activity of GNAI1 by binding. PMID 35302493
GRM6 up-regulates the activity of GNAI2 by binding. PMID 35302493
GRM6 up-regulates the activity of GNAO1 by binding. PMID 35302493, PMID 37742189
GRM6 up-regulates the activity of GNAS by binding. PMID 20055706
GRM6 up-regulates the activity of GNAZ by binding. PMID 35302493
GRM6 up-regulates the quantity of calcium(2+) (small molecule) by relocalization. PMID 29953871